3-hydroxyquinaldate biosynthesis

8 reactions in ModelSEED biochemistry, ordered through shared intermediates.

1. unnamed reaction (rxn41522): H2O + NADP + 3-Hydroxyquinaldic acid <=> NADPH + H+ + 3-hydroxykynurenate. EC 1.17.1.-; dG'0 7.7 +/- 0.5 kcal/mol (eQuilibrator)
2. unnamed reaction (rxn44342): ATP + L-Tryptophan + ACP <=> PPi + AMP + Trp-Tryptophanyl-Carrier-Proteins. EC 6.2.1.af
3. unnamed reaction (rxn42888): NADPH + O2 + H+ + Trp-Tryptophanyl-Carrier-Proteins <=> H2O + NADP + Beta-hydroxy-Trp-Tryptophanyl-CP
4. unnamed reaction (rxn44655): H2O + Beta-hydroxy-Trp-Tryptophanyl-CP <=> H+ + ACP + (S)-beta-hydroxy-L-tryptophan
5. unnamed reaction (rxn47311): O2 + (S)-beta-hydroxy-L-tryptophan => (R)-N-formyl-beta-hydroxy-L-kynurenine
6. unnamed reaction (rxn45594): H2O + (R)-N-formyl-beta-hydroxy-L-kynurenine => Formate + H+ + (2S,3R)-4-(2-aminophenyl)-2-amino-3-hydroxy-4-oxobutanoate
7. unnamed reaction (rxn43739): 2-Oxoglutarate + (2S,3R)-4-(2-aminophenyl)-2-amino-3-hydroxy-4-oxobutanoate <=> L-Glutamate + (3R)-4-(2-aminophenyl)-3-hydroxy-2,4-dioxobutanoate. dG'0 -1.6 +/- 0.5 kcal/mol (eQuilibrator)
8. unnamed reaction (rxn47586): (3R)-4-(2-aminophenyl)-3-hydroxy-2,4-dioxobutanoate => H2O + 3-hydroxykynurenate

Classes: Antibiotic Biosynthesis; Secondary Metabolite Biosynthesis